Regulon: LexA regulon
Species: Zymomonas mobilis subsp. mobilis ZM4
Database: RegPrecise 3
Biological process: SOS response
Effector: DNA damage
Regulator family: LexA
Regulator locus tag: ZMO0199
Regulog: LexA - Sphingomonadales
Regulator type: Transcription factor
Regulation mode: repressor
Size: 3 genes in 3 operons
Method: comparative genomics reconstruction; positions are relative to the first gene's start codon

Regulated operons:
- lexA. Site: GTTCTATATCTGTTC at -97 (score 5.1). Genes: lexA (ZMO0199): SOS-response repressor and protease LexA (EC 3.4.21.88).
- recA. Site: GTTCACCTTATGTTC at -103 (score 5). Genes: recA (ZMO1166): Recombinase A.
- uvrA. Site: GAACAAAGGGGGAAT at -94 (score -1.2). Genes: uvrA (ZMO1588): Excinuclease ABC subunit A.
